Organism: Rahnella aquatilis

Member: PqqA binding protein, gene pqqD, UniProt O33505
  Function: Functions as a PqqA binding protein and presents PqqA to PqqE, in the pyrroloquinoline quinone (PQQ) biosynthetic pathway.
  Evidence for the pathway: by sequence model
Member: PqqA peptide cyclase, gene pqqE, UniProt O33506, EC 1.21.98.4
  [PQQ precursor protein] + S-adenosyl-L-methionine = E-Y cross-linked-[PQQ precursor protein] + 5'-deoxyadenosine + L-methionine + H(+) [RHEA:56836]
  Cofactors: [4Fe-4S] cluster

Pathway: pyrroloquinoline quinone biosynthesis (cofactor biosynthesis) in Rahnella aquatilis.
